Role of AKR1C3 in PCOS
Structural and Functional Biology of Aldo-Keto Reductase Steroid-Transforming Enzymes. Trevor M Penning, et al. Endocr Rev. 2019 Apr;40(2):447-475. PMC6405412, Figure 16

Role of AKR1C3 in PCOS. (a) Schematic representation of the proposed mechanistic link between AE, insulin resistance, and lipotoxicity in PCOS, and (b) graphical representation of the major human androgen biosynthesis pathways. AKR1C3 plays a central gatekeeping role in androgen activation in the classic androgen synthesis pathway and the alternative (backdoor) pathway to 5α-DHT and the 11-oxygenated androgen synthesis pathway. Active androgens capable of activating the androgen receptor are highlighted in blue boxes and white font. [Reproduced with permission from O'Reilly MW, Kempegowda P, Jenkinson C, et al. 11-Oxygenated C19 steroids are the predominant androgens in polycystic ovary syndrome. J Clin Endocrinol Metab. 2017;102:840–848.]

Text mining of the figure suggests these Homo sapiens genes: AKR1C3, FBN1, CD36
